# microRNA 217
KEGG ortholog K17125
Symbol: MIR217

[Pathways]
- Alcoholic liver disease (map04936)

[Functional classification]
- KEGG Orthology (KO) > Brite Hierarchies > Protein families: signaling and cellular processes > Exosome
- KEGG Orthology (KO) > Brite Hierarchies > RNA family > Non-coding RNAs
- Exosome > Exosomal RNA > Exosomal RNA of pancreatic cells
- Non-coding RNAs > Other eukaryotic RNA > Micro RNA

[Genes in model organisms]
- Homo sapiens (human): MIR217
- Mus musculus (house mouse): Mir217
- Rattus norvegicus (rat): Mir217
- Danio rerio (zebrafish): mir217-1

[References]
- Zhang HS et al. MiR-217 is involved in Tat-induced HIV-1 long terminal repeat (LTR) transactivation by down-regulation of SIRT1. Biochim Biophys Acta 1823:1017-23 (2012) doi:10.1016/j.bbamcr.2012.02.014
